MNXR168986: reaction in the MetaNetX namespace

Reaction: a quinol + 3-dehydroshikimate = shikimate + a quinone
Mass and charge balanced.
Compounds:
- a quinol (MNXM56807; chebi:24646), C6H2O2*4, charge 0, SMILES [*]C1=C([*])C(O)=C([*])C([*])=C1O
- 3-dehydroshikimate (MNXM611; chebi:16630), C7H7O5, charge -1, SMILES O=C([O-])C1=CC(=O)[C@@H](O)[C@H](O)C1
- shikimate (MNXM602; chebi:36208), C7H9O5, charge -1, SMILES O=C([O-])C1=C[C@@H](O)[C@@H](O)[C@H](O)C1
- a quinone (MNXM740099; chebi:132124), C6O2*4, charge 0, SMILES [*]C1=C([*])C(=O)C([*])=C([*])C1=O

The same reaction in each source database:
- Rhea 47048: shikimate + a quinone = 3-dehydroshikimate + a quinol
